MNXR159582: Methylpshophonic acid abc transporter

Reaction: Methylphosphonic acid (MNXM1093355) [side 1] + H(+) (MNXM1) [side 1] + ADP (MNXM40333) [side 1] + phosphate (MNXM9) [side 1] = Methylphosphonic acid (MNXM1093355) [side 2] + ATP (MNXM3) [side 1] + H2O (WATER) [side 1]
Mass and charge balanced. Transport between compartments.

The same reaction in each source database:
- BiGG MEPNabcpp (Methylpshophonic acid abc transporter): ADP C10H12N5O10P2 [cytosol] + H+ [cytosol] + Phosphate [cytosol] + Methylphosphonic acid [cytosol] = ATP C10H12N5O13P3 [cytosol] + H2O H2O [cytosol] + Methylphosphonic acid [periplasm]
